Arginine ABC transporter complex, artI variant
Organism: Escherichia coli K-12
Complex Portal accession: CPX-4318
Also called: artPIQM complex
Assembly: Heteropentamer

High affinity arginine transporter. Member of the ATP-binding cassette (ABC) superfamily of transporters, prokaryote-type (PK-type) subfamily.

Properties: ATP-binding cassette (ABC) transporters are integral membrane proteins that actively transport molecules across the lipid membrane against a concentration gradient, using the energy derived from the hydrolysis of ATP. ABC transporters are composed of two transmembrane domains (TMDs) which are the integral membrane proteins and two nucleotide binding domain (NBDs) proteins associated with the TMDs on one side of the membrane. The TMDs form the transport channel and consist of several membrane-spanning alpha-helices. The NBDs bind and hydrolyse ATP. ATP binding induces conformational changes in the NBDs, forcing them into closer contact and forming the characteristic nucleotide sandwich dimer. This then causes a conformational change in the TMDs which results in the opening of the transport channel. The PK-type ABC transporters are importers that require additional periplasmic binding proteins to recruit substrates from the extracellular space and deliver them to the core transporter. Typically each component in PK-type ABC transporters is a separate protein, arising from an individual gene in an operon coding for the complete transporte

Gene Ontology: L-arginine transmembrane transporter activity (GO:0061459); ATP binding (GO:0005524); ATPase-coupled polar amino acid-transporter activity (GO:0015426); ATP-binding cassette (ABC) transporter complex, substrate-binding subunit-containing (GO:0055052); L-arginine import across plasma membrane (GO:0097638); membrane (GO:0016020)

Components:
1. artP (Arginine transport ATP-binding protein ArtP, UniProt P0AAF6), 2 copies
2. artM (Arginine ABC transporter permease protein ArtM, UniProt P0AE30), 1 copy
3. artQ (Arginine ABC transporter permease protein ArtQ, UniProt P0AE34), 1 copy
4. artI (Putative ABC transporter arginine-binding protein 2, UniProt P30859), 1 copy

Ligands: L-arginine (CHEBI:16467)
EC: 7.4.2.1
Rhea reactions: RHEA:29879
Evidence: biological system reconstruction evidence based on inference from background scientific knowledge used in manual assertion (ECO:0005547)
References: PMID 8801422, PMID 18634750